A biochemical reaction

## Equation
Psychosine + H2O <=> D-Galactose + Sphingosine

## Compounds
H2O (C00001, H2O)
D-Galactose (C00124, C6H12O6)
Sphingosine (C00319, C18H37NO2)
Psychosine (C01747, C24H47NO7)

## Substrate-product pairs
Sphingosine / Psychosine (RC00059)
D-Galactose / Psychosine (RC00451)

## Pathways
Sphingolipid metabolism (map00600)
Metabolic pathways (map01100)

The reaction described above: psychosine galactohydrolase
KEGG reaction R13179

## Enzymes
galactosylceramidase (EC 3.2.1.46)

## Orthologs
galactosylceramidase (GALC, K01202): human GALC

## References
Chen YQ and Wenger DA. Galactocerebrosidase from human urine: purification and partial characterization. Biochim Biophys Acta 1170:53-61 (1993) PMID:8399327
